Pyroptosis
Key event 1967, AOP-Wiki

Level of organisation: Cellular
Upstream events: Increase, Reactive oxygen species
Downstream events: Activation of inflammation pathway

Part of:
- SARS-CoV-2 infection leading to pyroptosis (AOP 407, as adverse outcome)
- Co-exposure to microplastics and cadmium leading to progression from NAFLD to liver tumorigenesis (AOP 638, as key event)

How it works:
Pyroptosis is an inflammatory form of programmed cell death. Pore-forming protein gasdermins (GSDM) are crucial factors for pyroptosis execution whereby GSDMD and GSDME are most deeply studied [1]. Pyroptosis is initiated through inflammasome activation resulting to activation of caspase-1 (CASP1). Active CASP1 cleaves GSDMD, and also cleaves and thus activates pro-inflammatory cytokines interleukin-1B (IL1B) and IL18 [2]. N-terminal cleaved domain of GSDMD forms pores in the plasma membrane leading to cell swelling and pyroptotic cell death [3, 4]. IL1B and IL18 are released through the pores contributing to inflammatory and pyroptotic processes.

How it is measured or detected:
A common way to measure pyroptosis is through enzymatic assays for detection of lactate hydrogenase (LDH). LDH is released when plasma membrane is damaged and is a common measure of cytotoxicity. LDH release assays using commercially available kit and a quick, cost-effective method adapted from Decker et al [8] are described by Rayamajhi and colleagues [9]. Den Hartigh and Fink also describe LDH release assay as well as fluorescent microscopy method for visualization of loss of membrane integrity during pyroptosis [10]. Pyroptosis initiation can be inferred from CASP1 activation hence the CASP1 Fluorescein Assay (FLICA) is also used by researchers as detection method [11, 12]. Furthermore, Hoechst 33342 (chromatin condensation detection) and propidium iodide (probe for membrane damage) double staining can be used for pyroptotic cell detection although this method also detects other cell death types (e.g. apoptotis) [11, 13].

References:
1. Yu, P., et al., Pyroptosis: mechanisms and diseases. Signal Transduct Target Ther, 2021. 6(1): p. 128.
2. Kelley, N., et al., The NLRP3 Inflammasome: An Overview of Mechanisms of Activation and Regulation. Int J Mol Sci, 2019. 20(13).
3. He, W.T., et al., Gasdermin D is an executor of pyroptosis and required for interleukin-1β secretion. Cell Res, 2015. 25(12): p. 1285-98.
4. Sborgi, L., et al., GSDMD membrane pore formation constitutes the mechanism of pyroptotic cell death. Embo j, 2016. 35(16): p. 1766-78.
5. Farag, N.S., et al., Viroporins and inflammasomes: A key to understand virus-induced inflammation. Int J Biochem Cell Biol, 2020. 122: p. 105738.
6. Shah, A., Novel Coronavirus-Induced NLRP3 Inflammasome Activation: A Potential Drug Target in the Treatment of COVID-19. Front Immunol, 2020. 11: p. 1021.
7. Xu, H., et al., SARS-CoV-2 viroporin triggers the NLRP3 inflammatory pathway. bioRxiv, 2020: p. 2020.10.27.357731.
8. Decker, T. and M.L. Lohmann-Matthes, A quick and simple method for the quantitation of lactate dehydrogenase release in measurements of cellular cytotoxicity and tumor necrosis factor (TNF) activity. J Immunol Methods, 1988. 115(1): p. 61-9.
9. Rayamajhi, M., Y. Zhang, and E.A. Miao, Detection of pyroptosis by measuring released lactate dehydrogenase activity. Methods Mol Biol, 2013. 1040: p. 85-90.
10. den Hartigh, A.B. and S.L. Fink, Pyroptosis Induction and Detection. Curr Protoc Immunol, 2018. 122(1): p. e52.
11. Chen, A., et al., Rosuvastatin protects against coronary microembolization-induced cardiac injury via inhibiting NLRP3 inflammasome activation. Cell Death Dis, 2021. 12(1): p. 78.
12. Wang, Y., et al., Caspase-1-Dependent Pyroptosis of Peripheral Blood Mononuclear Cells Is Associated with the Severity and Mortality of Septic Patients. Biomed Res Int, 2020. 2020: p. 9152140.
13. Chen, A., et al., Liraglutide attenuates NLRP3 inflammasome-dependent pyroptosis via regulating SIRT1/NOX4/ROS pathway in H9c2 cells. Biochem Biophys Res Commun, 2018. 499(2): p. 267-272.